# 5'-Phosphooligonucleotide
KEGG compound C00351

[Properties]
  Formula: C10H19O14P3R2(C5H8O5PR)n

[Cross-references]
  PubChem: 3644
